NtrC regulon
Shewanella pealeana ATCC 700345, RegPrecise 3

Biological process: Nitrogen assimilation
Effector: Phosphorylated NtrB, signal histidine kinase
Regulator family: Fis
Regulator locus tag: Spea_3930
Regulog: NtrC - Shewanellaceae
Regulator type: Transcription factor
Regulation mode: activator
Size: 5 genes in 3 operons
Method: comparative genomics reconstruction; positions are relative to the first gene's start codon

Regulated operons:
Operon glnB-amtB
  Site: TGCACCTTGCTGGTGCA at -135 (score 5.5)
  glnB (Spea_0833): nitrogen regulatory protein P-II 1
  amtB (Spea_0834): ammonium transporter
Operon ntrB-ntrC
  Site: TGCACCATTTCGGTGCA at -79 (score 6)
  ntrB (Spea_3929): nitrogen regulation protein
  ntrC (Spea_3930): nitrogen regulation protein NR(I)
Operon glnA
  Sites: TGCACCATATAGATCCA at -202 (score 4.7); CGCACCAAAATGGTGCG at -180 (score 5.8)
  glnA (Spea_3916): glutamine synthetase, type I
